# transcription regulator BACH
KEGG ortholog K09042
Symbol: BACH

Diseases:
* Type 1 diabetes mellitus (H00408)
* Disorders of adaptive immunity (H02526)

Functional classification:
* KEGG Orthology (KO) > Brite Hierarchies > Protein families: genetic information processing > Transcription factors
* Transcription factors > Eukaryotic type > Basic leucine zipper (bZIP) > AP-1(-like) components, NF-E2

Genes in model organisms:
* Homo sapiens (human): BACH1, BACH2
* Mus musculus (house mouse): Bach1, Bach2
* Rattus norvegicus (rat): Bach1, Bach2
* Danio rerio (zebrafish): bach1b, bach2b, bach2a, bach1a

References:
* Oyake T et al. Bach proteins belong to a novel family of BTB-basic leucine zipper transcription factors that interact with MafK and regulate transcription through the NF-E2 site. Mol Cell Biol 16:6083-95 (1996) PMID:8887638
